Organism: Chlamydia trachomatis serovar D (strain ATCC VR-885 / DSM 19411 / UW-3/Cx)

Member: UDP-2,3-diacylglucosamine pyrophosphatase LpxG, gene lpxG (CT_461), UniProt O84467, EC 3.6.1.-
  UDP-2,3-diacyl-alpha-D-glucosamine + H2O = 2,3-diacyl-alpha-D-glucosaminyl 1-phosphate + UMP + 2 H(+) [RHEA:53328] PMID:27006461
  Cofactors: Mn(2+)
  Location: Cell inner membrane; Single-pass membrane protein; Cytoplasmic side
  Function: Hydrolyzes the pyrophosphate bond of UDP-2,3-diacylglucosamine to form 2,3-diacylglucosamine 1-phosphate (lipid X) and UMP by catalyzing the attack of water at the alpha-P atom. Involved in the biosynthesis of lipid A, a phosphorylated glycolipid that anchors the lipooligosaccharide (LOS) to the outer membrane of the cell. Can functionally complement lpxH deficiency in E.coli. Overexpression of LpxG results in toxic accumulation of lipid X and profoundly reduces the infectivity of C.trachomatis. Can utilize UDP-2-N,3-O-bis((3R)-3-hydroxytetradecanoyl)-alpha-D-glucosamine as substrate in vitro, but the substrate is likely UDP-2-N-((3R)-3-hydroxyicosanoyl),3-O-(tetradecanoyl)-alpha-D-glucosamine in vivo.
  Evidence for the pathway: experimental (PMID:27006461)

Sub-pathway: lipid IV(A) from (3R)-3-hydroxytetradecanoyl-[acyl-carrier-protein] and UDP-N-acetyl-alpha-D-glucosamine
Step 1 of 6: Acyl-[acyl-carrier-protein]--UDP-N-acetylglucosamine O-acyltransferase, gene lpxA (CT_531), UniProt O84536, EC 2.3.1.129
  a (3R)-hydroxyacyl-[ACP] + UDP-N-acetyl-alpha-D-glucosamine = a UDP-3-O-[(3R)-3-hydroxyacyl]-N-acetyl-alpha-D-glucosamine + holo-[ACP] [RHEA:67812]
  Location: Cytoplasm
  Function: Involved in the biosynthesis of lipid A, a phosphorylated glycolipid that anchors the lipopolysaccharide to the outer membrane of the cell.
  Evidence for the pathway: by sequence model
Step 2 of 6: UDP-3-O-acyl-N-acetylglucosamine deacetylase, gene lpxC (CT_533), UniProt O84538, EC 3.5.1.108
  a UDP-3-O-[(3R)-3-hydroxyacyl]-N-acetyl-alpha-D-glucosamine + H2O = a UDP-3-O-[(3R)-3-hydroxyacyl]-alpha-D-glucosamine + acetate [RHEA:67816]
  Cofactors: Zn(2+)
  Evidence for the pathway: by sequence model
Step 6 of 6: Tetraacyldisaccharide 4'-kinase, gene lpxK (CT_402), UniProt O84407, EC 2.7.1.130
  a lipid A disaccharide + ATP = a lipid IVA + ADP + H(+) [RHEA:67840]
  Evidence for the pathway: by sequence model

Pathway: lipid IV(A) biosynthesis (glycolipid biosynthesis) in Chlamydia trachomatis serovar D (strain ATCC VR-885 / DSM 19411 / UW-3/Cx).
